MNXR200173: reaction in the MetaNetX namespace

Reaction: 31-O-demethyl-ascomycin (MNXM1559947) + 4 an oxidized ferredoxin [iron-sulfur] cluster (MNXM178) + 3 H2O (WATER) = 9-deoxo-31-O-demethyl-ascomycin (MNXM1559949) + 4 a reduced ferredoxin [iron-sulfur] cluster (MNXM169) + 4 H(+) (MNXM1) + 2 O2 (MNXM735438)
Mass and charge balanced.
EC numbers: 1.14.15.M18

The same reaction in each source database:
- MetaCyc RXN-23633: 9-deoxo-31-O-demethyl-ascomycin + 2 dioxygen + 4 a reduced ferredoxin [iron-sulfur] cluster + 4 H+ => 31-O-demethyl-ascomycin + 3 H2O + 4 an oxidized ferredoxin [iron-sulfur] cluster
